A KEGG ortholog group

Functional classification
* KEGG Orthology (KO) > Brite Hierarchies > Protein families: signaling and cellular processes > G protein-coupled receptors
* G protein-coupled receptors > Others > Chemoreception > Insect odorant and taste

The ortholog described above: odorant receptor
KEGG ortholog K22984
Symbol: OR

Genes in model organisms
* Drosophila melanogaster (fruit fly): Orco, 3R:complement(<5397643..>5399196) Or83a, X:complement(<8164266..>8165708) Or7a, 3R:complement(<8510077..>8511358) Or85b, 3R:<8552608..>8553968 Or85d, 2L:complement(<4164689..>4166134) Or24a, Or22a, 2R:complement(<19769461..>19771233) Or56a, Or67a, X:<15974425..>15976706 Or13a, 2R:complement(<5797195..>5798512) Or42b, 2R:<9559598..>9561068 Or45b, 2L:<9111814..>9113285 Or30a, 2R:<12393483..>12394842 Or49a, 2R:complement(<11319710..>11321312) Or47b, Or47a, 3L:complement(<17327733..>17329169) Or74a, 3L:complement(<10243320..>10244706) Or67c, 3L:<10273204..>10274624 Or67d, 3L:complement(9627316..>9629193) Or67b, 3R:<14109445..>14110823 Or88a, X:complement(<10458186..>10459676) Or9a, 2L:<2054589..>2057967 Or22c, 3R:complement(<6076804..>6078283) Or83c, 3R:<9398190..>9399551 Or85f, 2L:<11934505..>11935716 Or33a, 2L:<11936181..>11937501 Or33b, Or59c, 3R:<22987281..>22988503 Or94a, Or42a, Or49b, Or43b, Or10a, 2L:complement(15622068..>15623558) Or35a, 3L:complement(15076907..>15078447) Or71a, Or1a, 3R:complement(<8511734..>8513022) Or85c, 3R:20504788..>20506186 Or92a, Or43a, Or98b, X:complement(<20141819..>20143188) Or19a, Or45a, 3R:<4256972..>4258444 Or82a, Or2a, 3L:<6320611..>6322098 Or65a, 3L:<6325612..>6327049 Or65b, 3L:<6327608..>6329069 Or65c, X:<20094398..>20095767 Or19b, 3L:complement(<12964360..>12967733) Or69a, Or46a, Or59b, Or22b, 2L:<11937969..>11939202 Or33c, 3R:<27845950..>27847260 Or98a, 3R:<22989295..>22990568 Or94b, 3R:<8321747..>8323054 Or85a, 3R:complement(<8634320..>8635878) Or85e, 2R:complement(<23439868..>23441065) Or59a, Or23a, Or63a

Cross-references
* GO: 0005549
* TC: 1.A.69.1 1.A.69.4 1.A.69.5 1.A.69.6

References
* Larsson MC et al. Or83b encodes a broadly expressed odorant receptor essential for Drosophila olfaction. Neuron 43:703-14 (2004) doi:10.1016/j.neuron.2004.08.019
